Curated chemical-gene interactions, Comparative Toxicogenomics Database
Organism: Mus musculus

Interactions in context:
- CYP2C29 results in increased chemical synthesis of the compound (PMID 8394082)

Compound: delta(6)-tetrahydrocannabinol-7-oic acid (MeSH C009411)
